Organism: Homo sapiens
Source: PhosphoSitePlus regulatory sites

Modified sites with a known effect (2):
- Y1403 phosphorylation: EELEEPVyEEPVYEE | function: molecular association, regulation | process: carcinogenesis, altered; cell motility, altered; cell adhesion, altered | protein binding: SLP76 (induced); VAV2 (induced) | note: suppresses peritoneal dissemination of scirrhous gastric carcinoma cells | PMID 21076469; 22750419
- Y1408 phosphorylation: PVYEEPVyEEVGAFP | function: molecular association, regulation | process: carcinogenesis, altered; cell motility, altered; cell adhesion, altered | protein binding: VAV2 (induced); TARP (induced) | note: suppresses peritoneal dissemination of scirrhous gastric carcinoma cells | PMID 21076469; 22750419

Protein: ARAP3 (ArfGAP with RhoGAP domain, ankyrin repeat and PH domain 3)
Protein type: GAP; GAP, ARF; Motility/polarity/chemotaxis
UniProt: Q8WWN8
